Reaction: diamine:2-oxoglutarate aminotransferase
KEGG reaction R07275

Equation:
alpha,omega-Diamine + 2-Oxoglutarate <=> omega-Aminoaldehyde + L-Glutamate

Compounds:
L-Glutamate (C00025, C5H9NO4)
2-Oxoglutarate (C00026, C5H6O5)
alpha,omega-Diamine (C02896, C2H8N2(C2H4)n)
omega-Aminoaldehyde (C02903, C2H5NO(C2H4)n)

Substrate-product pairs:
L-Glutamate / 2-Oxoglutarate (RC00006)
alpha,omega-Diamine / omega-Aminoaldehyde (RC00062)

Enzymes:
diamine transaminase (EC 2.6.1.29)

Cross-references:
RHEA: 18220
